Candidate Homo sapiens genes, from OCR of the figure and alias matching: LPA, ENPP2, SMG1, DMBX1, DMD, CXCL10, CXCL11, CXCL12, CXCL13, CXCL14, CXCL9, PF4, CXCL1, CXCL2, CXCL3, CXCL5, CXCL6, CXCL8, PPBP

Caption: Proposed functions for the ATX/LPA/LPARs axis in acute and chronic damage. Normal skeletal muscle regeneration is affected by the nature of the damage. Acute injuries are resolved by a well-orchestrated and transient increase of inflammatory cells and ECM-producing cells. The crosstalk between each cell population establishes a scaffolding network for proper muscle regeneration. On the other hand, as occurs in DMD patients, chronic insults result in persistent accumulation of both cell populations with enhanced capacities. We propose that the expression of ATX, and as a consequence an increase in LPA-mediated signaling, could be necessary for muscle regeneration by regulating SCs differentiation. Whether this axis is essential for acute ECM deposition and inflammation in skeletal muscle is unknown. Activation of LPA-mediated signaling induces some pathophysiological responses present in different organs and tissues in DMD. Some of them correspond to the induction of cytokines, chemokines, and fibrotic factors expression and the accumulation of myofibroblast, MPs, and neutrophils. If these effects are present in the skeletal muscle, this axis would be an attractive signaling pathway in future therapeutic considerations for MDs. Created with biorender.com
Paper: The linkage between inflammation and fibrosis in muscular dystrophies: The axis autotaxin–lysophosphatidic acid as a new therapeutic target?. Felipe S. Gallardo, et al. J Cell Commun Signal. 2021 Sep;15(3):317-334. PMC8222483, F3
Pathway figure: Linkage between inflammation and fibrosis in muscular dystrophies: The axis autotaxin–lysophosphatidic acid as a new therapeutic target?
